Reactions with no subsystem in Escherichia coli (part 3 of 6)
Subsystem of Escherichia coli str. B substr. BL21(DE3) (BioModels MODEL2408040002), a genome-scale metabolic model of Escherichia coli. It holds 865 reactions and 504 genes.

304. Phosphatidylglycerol phosphate phosphatase (n-C16:1), EC 3.1.3.27
   H2O + Phosphatidylglycerophosphate (dihexadec-9-enoyl, n-C16:1) -> Phosphatidylglycerol (dihexadec-9-enoyl, n-C16:1) + Phosphate  (cytosol)
   Genes: pgpA or pgpB

305. Cyclopropane fatty acid synthase (Phosphatidylglycerol, n-C16:0), EC 2.1.1.79
   2 S-Adenosyl-L-methionine + Phosphatidylglycerol (dihexadec-9-enoyl, n-C16:1) -> 2 S-Adenosyl-L-homocysteine + Cyclopropane phosphatidylglycerol (dihexadec-9,10-cyclo-anoyl, n-C16:0 cyclo) + 2 H+  (cytosol)
   Genes: cfa

306. Lysophospholipase L2 (acyltransferase, 2-acyl-glycerophosphoglycerol, n-C16:1)
   2-Acyl-sn-glycero-3-phosphoglycerol (n-C16:1) + Phosphatidylglycerol (dihexadec-9-enoyl, n-C16:1) -> Acyl phosphatidylglycerol (n-C16:1) + Glycerophosphoglycerol  (cytosol)
   Genes: pldB

307. Lysophospholipase L2 (acyltransferase, 2-acyl-glycerophosphoethanolamine, n-C16:1)
   2-Acyl-sn-glycero-3-phosphoethanolamine (n-C16:1) + Phosphatidylglycerol (dihexadec-9-enoyl, n-C16:1) -> Acyl phosphatidylglycerol (n-C16:1) + Sn-Glycero-3-phosphoethanolamine  (cytosol)
   Genes: pldB

308. Phosphatidylglycerol synthase (n-C18:1), EC 2.7.8.5
   CDP-1,2-dioctadec-11-enoylglycerol + Glycerol 3-phosphate -> CMP + H+ + Phosphatidylglycerophosphate (dioctadec-11-enoyl, n-C18:1)  (cytosol)
   Genes: pgsA

309. Phosphatidylglycerol phosphate phosphatase (n-C18:1), EC 3.1.3.27
   H2O + Phosphatidylglycerophosphate (dioctadec-11-enoyl, n-C18:1) -> Phosphatidylglycerol (dioctadec-11-enoyl, n-C18:1) + Phosphate  (cytosol)
   Genes: pgpB or pgpA

310. Lysophospholipase L2 (acyltransferase, 2-acyl-glycerophosphoglycerol, n-C18:1)
   2-Acyl-sn-glycero-3-phosphoglycerol (n-C18:1) + Phosphatidylglycerol (dioctadec-11-enoyl, n-C18:1) -> Acyl phosphatidylglycerol (n-C18:1) + Glycerophosphoglycerol  (cytosol)
   Genes: pldB

311. Lysophospholipase L2 (acyltransferase, 2-acyl-glycerophosphoethanolamine, n-C18:1)
   2-Acyl-sn-glycero-3-phosphoethanolamine (n-C18:1) + Phosphatidylglycerol (dioctadec-11-enoyl, n-C18:1) -> Acyl phosphatidylglycerol (n-C18:1) + Sn-Glycero-3-phosphoethanolamine  (cytosol)
   Genes: pldB

312. Cyclopropane fatty acid synthase (Phosphatidylglycerol, n-C18:0), EC 2.1.1.79
   2 S-Adenosyl-L-methionine + Phosphatidylglycerol (dioctadec-11-enoyl, n-C18:1) -> 2 S-Adenosyl-L-homocysteine + Cyclopropane phosphatidylglycerol (dioctadec-11,12-cyclo-anoyl, n-C18:0 cyclo) + 2 H+  (cytosol)
   Genes: cfa

313. Phosphatidylglycerol synthase (n-C16:0), EC 2.7.8.5
   CDP-1,2-dihexadecanoylglycerol + Glycerol 3-phosphate -> CMP + H+ + Phosphatidylglycerophosphate (dihexadecanoyl, n-C16:0)  (cytosol)
   Genes: pgsA

314. Phosphatidylglycerol phosphate phosphatase (n-C16:0), EC 3.1.3.27
   H2O + Phosphatidylglycerophosphate (dihexadecanoyl, n-C16:0) -> Phosphatidylglycerol (dihexadecanoyl, n-C16:0) + Phosphate  (cytosol)
   Genes: pgpA or pgpB

315. Lysophospholipase L2 (acyltransferase, 2-acyl-glycerophosphoglycerol, n-C16:0)
   2-Acyl-sn-glycero-3-phosphoglycerol (n-C16:0) + Phosphatidylglycerol (dihexadecanoyl, n-C16:0) -> Acyl phosphatidylglycerol (n-C16:0) + Glycerophosphoglycerol  (cytosol)
   Genes: pldB

316. Lysophospholipase L2 (acyltransferase, 2-acyl-glycerophosphoethanolamine, n-C16:0)
   2-Acyl-sn-glycero-3-phosphoethanolamine (n-C16:0) + Phosphatidylglycerol (dihexadecanoyl, n-C16:0) -> Acyl phosphatidylglycerol (n-C16:0) + Sn-Glycero-3-phosphoethanolamine  (cytosol)
   Genes: pldB

317. Glycerol-3-phosphate acyltransferase (C12:0), EC 2.3.1.15
   Dodecanoyl-ACP (n-C12:0ACP) + Glycerol 3-phosphate -> 1-dodecanoyl-sn-glycerol 3-phosphate + Acyl carrier protein  (cytosol)
   Genes: acpP and plsB

318. Acyl-phosphate:glycerol-3-phosphate acyltransferase (C16:0)
   Glycerol 3-phosphate + Hexadecanoyl-phosphate (n-C16:0) -> 1-hexadecanoyl-sn-glycerol 3-phosphate + H+ + Phosphate  (cytosol)
   Genes: plsY

319. Acyl-phosphate:glycerol-3-phosphate acyltransferase (C16:1)
   Glycerol 3-phosphate + Hexadecanoyl-phosphate (n-C16:1) -> 1-hexadec-9-enoyl-sn-glycerol 3-phosphate + H+ + Phosphate  (cytosol)
   Genes: plsY

320. Acyl-phosphate:glycerol-3-phosphate acyltransferase (C18:0)
   Glycerol 3-phosphate + Octadecanoyl-phosphate (n-C18:0) -> 1-octadecanoyl-sn-glycerol 3-phosphate + H+ + Phosphate  (cytosol)
   Genes: plsY

321. Acyl-phosphate:glycerol-3-phosphate acyltransferase (C12:0)
   Dodecanoly-phosphate (n-C12:0) + Glycerol 3-phosphate -> 1-dodecanoyl-sn-glycerol 3-phosphate + H+ + Phosphate  (cytosol)
   Genes: plsY

322. Acyl-phosphate:glycerol-3-phosphate acyltransferase (C14:0)
   Glycerol 3-phosphate + Tetradecanoyl-phosphate (n-C14:0) -> 1-tetradecanoyl-sn-glycerol 3-phosphate + H+ + Phosphate  (cytosol)
   Genes: plsY

323. Acyl-phosphate:glycerol-3-phosphate acyltransferase (C14:1)
   Glycerol 3-phosphate + Tetradecanoyl-phosphate (n-C14:1) -> 1-tetradec-7-enoyl-sn-glycerol 3-phosphate + H+ + Phosphate  (cytosol)
   Genes: plsY

324. Acyl-phosphate:glycerol-3-phosphate acyltransferase (C18:1)
   Glycerol 3-phosphate + Octadecanoyl-phosphate (n-C18:1) -> 1-octadec-11-enoyl-sn-glycerol 3-phosphate + H+ + Phosphate  (cytosol)
   Genes: plsY

325. Lysophospholipase L2 (acyltransferase, 2-acyl-glycerophosphoethanolamine, n-C12:0)
   2-Acyl-sn-glycero-3-phosphoethanolamine (n-C12:0) + Phosphatidylglycerol (didodecanoyl, n-C12:0) -> Acyl phosphatidylglycerol (n-C12:0) + Sn-Glycero-3-phosphoethanolamine  (cytosol)
   Genes: pldB

326. 3-oxoacyl-[acyl-carrier-protein] synthase (n-C14:0), EC 2.3.1.86
   Dodecanoyl-ACP (n-C12:0ACP) + H+ + Malonyl-[acyl-carrier protein] -> 3-Oxotetradecanoyl-[acyl-carrier protein] + Acyl carrier protein + CO2  (cytosol)
   Genes: fabB or fabF

327. Fatty-acyl-ACP hydrolase, EC 3.1.2.21
   Dodecanoyl-ACP (n-C12:0ACP) + H2O -> Acyl carrier protein + Dodecanoate (n-C12:0) + H+  (cytosol)
   Genes: acpH

328. 2-acyl-glycerophospho-ethanolamine acyltransferase (n-C12:0)
   2-Acyl-sn-glycero-3-phosphoethanolamine (n-C12:0) + ATP + Dodecanoate (n-C12:0) -> AMP + Phosphatidylethanolamine (didodecanoyl, n-C12:0) + Diphosphate  (cytosol)
   Genes: aas

329. 2-acyl-glycerophospho-glycerol acyltransferase (n-C12:0)
   2-Acyl-sn-glycero-3-phosphoglycerol (n-C12:0) + ATP + Dodecanoate (n-C12:0) -> AMP + Phosphatidylglycerol (didodecanoyl, n-C12:0) + Diphosphate  (cytosol)
   Genes: aas

330. Acyl-(acyl carrier protein):phosphate acyltransferase (C12:0)
   Dodecanoyl-ACP (n-C12:0ACP) + H+ + Phosphate -> Acyl carrier protein + Dodecanoly-phosphate (n-C12:0)  (cytosol)
   Genes: acpP and plsX

331. Acylphosphatase (C12:0)
   Dodecanoly-phosphate (n-C12:0) + H2O -> Dodecanoate (n-C12:0) + 2 H+ + Phosphate  (cytosol)
   Genes: yccX

332. CDP-diacylglycerol synthetase (n-C18:0), EC 2.7.7.41
   CTP + H+ + 1,2-dioctadecanoyl-sn-glycerol 3-phosphate -> CDP-1,2-dioctadecanoylglycerol + Diphosphate  (cytosol)
   Genes: cdsA

333. Phosphatidylserine syntase (n-C18:0), EC 2.7.8.8
   CDP-1,2-dioctadecanoylglycerol + L-Serine -> CMP + H+ + Phosphatidylserine (dioctadecanoyl, n-C18:0)  (cytosol)
   Genes: pssA

334. Phosphatidylserine decarboxylase (n-C18:0), EC 4.1.1.65
   H+ + Phosphatidylserine (dioctadecanoyl, n-C18:0) -> CO2 + Phosphatidylethanolamine (dioctadecanoyl, n-C18:0)  (cytosol)
   Genes: psd

335. CDP-Diacylglycerol pyrophostatase (n-C18:0), EC 3.6.1.26
   CDP-1,2-dioctadecanoylglycerol + H2O -> CMP + 2 H+ + 1,2-dioctadecanoyl-sn-glycerol 3-phosphate  (cytosol)
   Genes: cdh

336. Phosphatidate phosphatase (n-C18:0)
   H2O + 1,2-dioctadecanoyl-sn-glycerol 3-phosphate -> 1,2-Diacyl-sn-glycerol (dioctadecanoyl, n-C18:0) + Phosphate  (cytosol)
   Genes: pgpB

337. Diacylglycerol kinase (n-C18:0)
   1,2-Diacyl-sn-glycerol (dioctadecanoyl, n-C18:0) + ATP -> ADP + H+ + 1,2-dioctadecanoyl-sn-glycerol 3-phosphate  (cytosol)
   Genes: dgkA

338. Acyl-(acyl carrier protein):phosphate acyltransferase (C18:0)
   H+ + Octadecanoyl-ACP (n-C18:0ACP) + Phosphate -> Acyl carrier protein + Octadecanoyl-phosphate (n-C18:0)  (cytosol)
   Genes: acpP and plsX

339. Acylphosphatase (C18:0)
   H2O + Octadecanoyl-phosphate (n-C18:0) -> 2 H+ + Octadecanoate (n-C18:0) + Phosphate  (cytosol)
   Genes: yccX

340. 2-acyl-glycerophospho-glycerol acyltransferase (n-C18:0)
   2-Acyl-sn-glycero-3-phosphoglycerol (n-C18:0) + ATP + Octadecanoate (n-C18:0) -> AMP + Phosphatidylglycerol (dioctadecanoyl, n-C18:0) + Diphosphate  (cytosol)
   Genes: aas

341. 2-acyl-glycerophospho-ethanolamine acyltransferase (n-C18:0), EC 2.3.1.40
   2-Acyl-sn-glycero-3-phosphoethanolamine (n-C18:0) + ATP + Octadecanoate (n-C18:0) -> AMP + Phosphatidylethanolamine (dioctadecanoyl, n-C18:0) + Diphosphate  (cytosol)
   Genes: aas

342. Acylphosphatase (C18:1)
   H2O + Octadecanoyl-phosphate (n-C18:1) -> 2 H+ + Octadecenoate (n-C18:1) + Phosphate  (cytosol)
   Genes: yccX

343. 2-acyl-glycerophospho-glycerol acyltransferase (n-C18:1)
   2-Acyl-sn-glycero-3-phosphoglycerol (n-C18:1) + ATP + Octadecenoate (n-C18:1) -> AMP + Phosphatidylglycerol (dioctadec-11-enoyl, n-C18:1) + Diphosphate  (cytosol)
   Genes: aas

344. 2-acyl-glycerophospho-ethanolamine acyltransferase (n-C18:1)
   2-Acyl-sn-glycero-3-phosphoethanolamine (n-C18:1) + ATP + Octadecenoate (n-C18:1) -> AMP + Phosphatidylethanolamine (dioctadec-11-enoyl, n-C18:1) + Diphosphate  (cytosol)
   Genes: aas

345. Cyclopropane fatty acid synthase (Phosphatidylethanolamine, n-C18:0), EC 2.1.1.79
   2 S-Adenosyl-L-methionine + Phosphatidylethanolamine (dioctadec-11-enoyl, n-C18:1) -> 2 S-Adenosyl-L-homocysteine + Cyclopropane phosphatidylethanolamine (dioctadec-11,12-cyclo-anoyl, n-C18:0 cyclo) + 2 H+  (cytosol)
   Genes: cfa

346. CDP-diacylglycerol synthetase (n-C18:1), EC 2.7.7.41
   CTP + H+ + 1,2-dioctadec-11-enoyl-sn-glycerol 3-phosphate -> CDP-1,2-dioctadec-11-enoylglycerol + Diphosphate  (cytosol)
   Genes: cdsA

347. CDP-Diacylglycerol pyrophostatase (n-C18:1), EC 3.6.1.26
   CDP-1,2-dioctadec-11-enoylglycerol + H2O -> CMP + 2 H+ + 1,2-dioctadec-11-enoyl-sn-glycerol 3-phosphate  (cytosol)
   Genes: cdh

348. Phosphatidate phosphatase (n-C18:1)
   H2O + 1,2-dioctadec-11-enoyl-sn-glycerol 3-phosphate -> 1,2-Diacyl-sn-glycerol (dioctadec-11-enoyl, n-C18:1) + Phosphate  (cytosol)
   Genes: pgpB

349. Diacylglycerol kinase (n-C18:1)
   1,2-Diacyl-sn-glycerol (dioctadec-11-enoyl, n-C18:1) + ATP -> ADP + H+ + 1,2-dioctadec-11-enoyl-sn-glycerol 3-phosphate  (cytosol)
   Genes: dgkA

350. Phosphatidylserine syntase (n-C18:1), EC 2.7.8.8
   CDP-1,2-dioctadec-11-enoylglycerol + L-Serine -> CMP + H+ + Phosphatidylserine (dioctadec-11-enoyl, n-C18:1)  (cytosol)
   Genes: pssA

351. Phosphatidylserine decarboxylase (n-C18:1), EC 4.1.1.65
   H+ + Phosphatidylserine (dioctadec-11-enoyl, n-C18:1) -> CO2 + Phosphatidylethanolamine (dioctadec-11-enoyl, n-C18:1)  (cytosol)
   Genes: psd

352. Enoyl-[acyl-carrier-protein] reductase (NADPH) (n-C18:1), EC 1.3.1.10
   H+ + NADPH + Trans-3-cis-11-vacceoyl-[acyl-carrier protein] -> NADP+ + Cis-octadec-11-enoyl-[acyl-carrier protein] (n-C18:1)  (cytosol)
   Genes: fabI

353. Fatty-acyl-ACP hydrolase, EC 3.1.2.14
   H2O + Cis-hexadec-9-enoyl-[acyl-carrier protein] (n-C16:1) -> Acyl carrier protein + H+ + Hexadecenoate (n-C16:1)  (cytosol)
   Genes: acpH

354. 2-acyl-glycerophospho-glycerol acyltransferase (n-C16:1)
   2-Acyl-sn-glycero-3-phosphoglycerol (n-C16:1) + ATP + Hexadecenoate (n-C16:1) -> AMP + Phosphatidylglycerol (dihexadec-9-enoyl, n-C16:1) + Diphosphate  (cytosol)
   Genes: aas

355. 2-acyl-glycerophospho-ethanolamine acyltransferase (n-C16:1)
   2-Acyl-sn-glycero-3-phosphoethanolamine (n-C16:1) + ATP + Hexadecenoate (n-C16:1) -> AMP + Phosphatidylethanolamine (dihexadec-9enoyl, n-C16:1) + Diphosphate  (cytosol)
   Genes: aas

356. Acyl-(acyl carrier protein):phosphate acyltransferase (C16:1)
   H+ + Cis-hexadec-9-enoyl-[acyl-carrier protein] (n-C16:1) + Phosphate -> Acyl carrier protein + Hexadecanoyl-phosphate (n-C16:1)  (cytosol)
   Genes: acpP and plsX

357. Acylphosphatase (C16:1)
   H2O + Hexadecanoyl-phosphate (n-C16:1) -> 2 H+ + Hexadecenoate (n-C16:1) + Phosphate  (cytosol)
   Genes: yccX

358. CDP-diacylglycerol synthetase (n-C16:0), EC 2.7.7.41
   CTP + H+ + 1,2-dihexadecanoyl-sn-glycerol 3-phosphate -> CDP-1,2-dihexadecanoylglycerol + Diphosphate  (cytosol)
   Genes: cdsA

359. CDP-Diacylglycerol pyrophostatase (n-C16:0), EC 3.6.1.26
   CDP-1,2-dihexadecanoylglycerol + H2O -> CMP + 2 H+ + 1,2-dihexadecanoyl-sn-glycerol 3-phosphate  (cytosol)
   Genes: cdh

360. Phosphatidate phosphatase (n-C16:0), EC 3.1.3.4
   H2O + 1,2-dihexadecanoyl-sn-glycerol 3-phosphate -> 1,2-Diacyl-sn-glycerol (dihexadecanoyl, n-C16:0) + Phosphate  (cytosol)
   Genes: pgpB

361. Diacylglycerol kinase (n-C16:0), EC 2.7.1.107
   1,2-Diacyl-sn-glycerol (dihexadecanoyl, n-C16:0) + ATP -> ADP + H+ + 1,2-dihexadecanoyl-sn-glycerol 3-phosphate  (cytosol)
   Genes: dgkA

362. Phosphatidylserine syntase (n-C16:0), EC 2.7.8.8
   CDP-1,2-dihexadecanoylglycerol + L-Serine -> CMP + H+ + Phosphatidylserine (dihexadecanoyl, n-C16:0)  (cytosol)
   Genes: pssA

363. Phosphatidylserine decarboxylase (n-C16:0), EC 4.1.1.65
   H+ + Phosphatidylserine (dihexadecanoyl, n-C16:0) -> CO2 + Phosphatidylethanolamine (dihexadecanoyl, n-C16:0)  (cytosol)
   Genes: psd

364. 3-oxoacyl-[acyl-carrier-protein] synthase (n-C18:0), EC 2.3.1.41
   H+ + Malonyl-[acyl-carrier protein] + Palmitoyl-ACP (n-C16:0ACP) -> 3-Oxooctadecanoyl-[acyl-carrier protein] + Acyl carrier protein + CO2  (cytosol)
   Genes: fabF or fabB

365. 3-oxoacyl-[acyl-carrier-protein] reductase (n-C18:0), EC 1.1.1.100
   3-Oxooctadecanoyl-[acyl-carrier protein] + H+ + NADPH <-> (R)-3-Hydroxyoctadecanoyl-[acyl-carrier protein] + NADP+  (cytosol)
   Genes: fabG

366. Fatty-acyl-ACP hydrolase, EC 3.1.2.14
   H2O + Palmitoyl-ACP (n-C16:0ACP) -> Acyl carrier protein + H+ + Hexadecanoate (n-C16:0)  (cytosol)
   Genes: acpH

367. 2-acyl-glycerophospho-ethanolamine acyltransferase (n-C16:0), EC 2.3.1.40
   2-Acyl-sn-glycero-3-phosphoethanolamine (n-C16:0) + ATP + Hexadecanoate (n-C16:0) -> AMP + Phosphatidylethanolamine (dihexadecanoyl, n-C16:0) + Diphosphate  (cytosol)
   Genes: aas

368. 2-acyl-glycerophospho-glycerol acyltransferase (n-C16:0)
   2-Acyl-sn-glycero-3-phosphoglycerol (n-C16:0) + ATP + Hexadecanoate (n-C16:0) -> AMP + Phosphatidylglycerol (dihexadecanoyl, n-C16:0) + Diphosphate  (cytosol)
   Genes: aas

369. Acyl-(acyl carrier protein):phosphate acyltransferase (C16:0)
   H+ + Palmitoyl-ACP (n-C16:0ACP) + Phosphate -> Acyl carrier protein + Hexadecanoyl-phosphate (n-C16:0)  (cytosol)
   Genes: acpP and plsX

370. Acylphosphatase (C16:0)
   H2O + Hexadecanoyl-phosphate (n-C16:0) -> 2 H+ + Hexadecanoate (n-C16:0) + Phosphate  (cytosol)
   Genes: yccX

371. Endotoxin Synthesis (myristoyl transferase)
   KDO(2)-lipid IV(A) with palmitoleoyl + Myristoyl-ACP (n-C14:0ACP) -> Acyl carrier protein + Cold adapted KDO(2)-lipid (A)  (cytosol)
   Genes: lpxM

372. Enoyl-[acyl-carrier-protein] reductase (NADPH) (n-C16:1), EC 1.3.1.10
   H+ + NADPH + Trans-3-cis-9-palmitoleoyl-[acyl-carrier protein] -> Cis-hexadec-9-enoyl-[acyl-carrier protein] (n-C16:1) + NADP+  (cytosol)
   Genes: fabI

373. Fatty-acyl-ACP hydrolase, EC 3.1.2.14
   H2O + Cis-tetradec-7-enoyl-[acyl-carrier protein] (n-C14:1) -> Acyl carrier protein + H+ + Tetradecenoate (n-C14:1)  (cytosol)
   Genes: acpH

374. 2-acyl-glycerophospho-glycerol acyltransferase (n-C14:1)
   2-Acyl-sn-glycero-3-phosphoglycerol (n-C14:1) + ATP + Tetradecenoate (n-C14:1) -> AMP + Phosphatidylglycerol (ditetradec-7-enoyl, n-C14:1) + Diphosphate  (cytosol)
   Genes: aas

375. 2-acyl-glycerophospho-ethanolamine acyltransferase (n-C14:1)
   2-Acyl-sn-glycero-3-phosphoethanolamine (n-C14:1) + ATP + Tetradecenoate (n-C14:1) -> AMP + Phosphatidylethanolamine (ditetradec-7-enoyl, n-C14:1) + Diphosphate  (cytosol)
   Genes: aas

376. Acyl-(acyl carrier protein):phosphate acyltransferase (C14:1)
   H+ + Phosphate + Cis-tetradec-7-enoyl-[acyl-carrier protein] (n-C14:1) -> Acyl carrier protein + Tetradecanoyl-phosphate (n-C14:1)  (cytosol)
   Genes: acpP and plsX

377. Acylphosphatase (C14:1)
   H2O + Tetradecanoyl-phosphate (n-C14:1) -> 2 H+ + Phosphate + Tetradecenoate (n-C14:1)  (cytosol)
   Genes: yccX

378. Heptosyltransferase I (LPS core synthesis), EC 2.4.-.-
   ADP-L-glycero-D-manno-heptose + KDO(2)-lipid (A) -> ADP + H+ + Heptosyl-kdo2-lipidA  (cytosol)
   Genes: waaC

379. Heptosyltransferase II (LPS core synthesis), EC 2
   ADP-L-glycero-D-manno-heptose + Heptosyl-kdo2-lipidA -> ADP + H+ + Heptosyl-heptosyl-kdo2-lipidA  (cytosol)
   Genes: waaF

380. LPS heptose kinase I (LPS core synthesis)
   ATP + Heptosyl-heptosyl-kdo2-lipidA -> ADP + H+ + Phospho-heptosyl-heptosyl-kdo2-lipidA  (cytosol)
   Genes: waaP

381. Heptosyltransferase III (LPS core synthesis)
   ADP-L-glycero-D-manno-heptose + Phospho-heptosyl-heptosyl-kdo2-lipidA -> ADP + H+ + Heptosyl-phospho-heptosyl-heptosyl-kdo2-lipidA  (cytosol)
   Genes: waaQ

382. LPS heptose kinase II (LPS core synthesis)
   ATP + Heptosyl-phospho-heptosyl-heptosyl-kdo2-lipidA -> ADP + H+ + Inner core oligosaccharide lipid A (E coli)  (cytosol)
   Genes: ECD_03482

383. Glucosyltransferase I (LPS core synthesis)
   Inner core oligosaccharide lipid A (E coli) + UDPglucose -> Glucosyl-inner core oligosaccharide lipid A + H+ + UDP  (cytosol)
   Genes: waaG

384. Galactosyltransferase I (LPS core synthesis)
   Glucosyl-inner core oligosaccharide lipid A + UDPglucose -> Galactosyl-glucosyl-inner core oligosaccharide lipid A + H+ + UDP  (cytosol)
   Genes: ECD_03481

385. Glucosyltransferase III (LPS core synthesis)
   Galactosyl-glucosyl-inner core oligosaccharide lipid A + UDPglucose -> H+ + truncated core oligosaccharide lipid A + UDP  (cytosol)
   Genes: ECD_03486

386. 3-oxoacyl-[acyl-carrier-protein] synthase (n-C16:0), EC 2.3.1.86
   H+ + Malonyl-[acyl-carrier protein] + Myristoyl-ACP (n-C14:0ACP) -> 3-Oxohexadecanoyl-[acyl-carrier protein] + Acyl carrier protein + CO2  (cytosol)
   Genes: fabB or fabF

387. Fatty-acyl-ACP hydrolase, EC 3.1.2.14
   H2O + Myristoyl-ACP (n-C14:0ACP) -> Acyl carrier protein + H+ + Tetradecanoate (n-C14:0)  (cytosol)
   Genes: acpH

388. 2-acyl-glycerophospho-glycerol acyltransferase (n-C14:0)
   2-Acyl-sn-glycero-3-phosphoglycerol (n-C14:0) + ATP + Tetradecanoate (n-C14:0) -> AMP + Phosphatidylglycerol (ditetradecanoyl, n-C14:0) + Diphosphate  (cytosol)
   Genes: aas

389. 2-acyl-glycerophospho-ethanolamine acyltransferase (n-C14:0)
   2-Acyl-sn-glycero-3-phosphoethanolamine (n-C14:0) + ATP + Tetradecanoate (n-C14:0) -> AMP + Phosphatidylethanolamine (ditetradecanoyl, n-C14:0) + Diphosphate  (cytosol)
   Genes: aas

390. Acyl-(acyl carrier protein):phosphate acyltransferase (C14:0)
   H+ + Myristoyl-ACP (n-C14:0ACP) + Phosphate -> Acyl carrier protein + Tetradecanoyl-phosphate (n-C14:0)  (cytosol)
   Genes: acpP and plsX

391. Acylphosphatase (C14:0)
   H2O + Tetradecanoyl-phosphate (n-C14:0) -> 2 H+ + Phosphate + Tetradecanoate (n-C14:0)  (cytosol)
   Genes: yccX

392. 3',5'-bisphosphate nucleotidase, EC 3.1.3.7, 3.1.3.97
   H2O + Adenosine 3',5'-bisphosphate -> AMP + Phosphate  (cytosol)
   Genes: cysQ

393. AMP nucleosidase, EC 3.2.2.4
   AMP + H2O -> Adenine + Alpha-D-Ribose 5-phosphate  (cytosol)
   Genes: amn

394. ADPribose diphosphatase, EC 3.6.1.13
   ADPribose + H2O -> AMP + 2 H+ + Alpha-D-Ribose 5-phosphate  (cytosol)
   Genes: nudE or nudF

395. L-arabinose isomerase, EC 5.3.1.4, 5.3.1.5
   L-Arabinose <-> L-Ribulose  (cytosol)
   Genes: araA

396. L-fucose isomerase, EC 5.3.1.3
   L-Fucose <-> L-fuculose  (cytosol)
   Genes: fucI

397. Histidinol dehydrogenase, EC 1.1.1.23
   H2O + L-Histidinol + 2 NAD+ -> 3 H+ + L-Histidine + 2 NADH  (cytosol)
   Genes: hisD

398. 2-O-alpha-mannosyl-6-phosphate-D-glycerate hydrolase, EC 3.2.1.170
   H2O + 2(alpha-D-Mannosyl-6-phosphate)-D-glycerate -> (R)-Glycerate + D-Mannose 6-phosphate  (cytosol)
   Genes: mngB

399. Mannose 6-phosphate phosphatase
   H2O + D-Mannose 6-phosphate -> D-Mannose + Phosphate  (cytosol)
   Genes: yidA or ybiV or hxpB or yigL

400. Hydrogen sulfide oxidation
   Hydrogen sulfide + 2 O2 -> 2 H+ + Sulfate  (cytosol)

401. Sulfate adenyltransferase, EC 2.7.7.4
   ATP + GTP + H2O + Sulfate -> Adenosine 5'-phosphosulfate + GDP + Phosphate + Diphosphate  (cytosol)
   Genes: cysD and cysN

402. 1-Deoxy-D-xylulose kinase, EC 2.7.1.-
   ATP + 1-deoxy-D-xylulose -> ADP + 1-deoxy-D-xylulose 5-phosphate + H+  (cytosol)
   Genes: xylB

403. Pyridoxine 5'-phosphate synthase
   1-deoxy-D-xylulose 5-phosphate + NAD+ + O-Phospho-4-hydroxy-L-threonine -> CO2 + 2 H2O + H+ + NADH + Pyridoxine 5'-phosphate + Phosphate  (cytosol)
   Genes: pdxJ and pdxA

404. Pyridoxine 5'-phosphate oxidase (anaerboic
   NAD+ + Pyridoxine 5'-phosphate -> H+ + NADH + Pyridoxal 5'-phosphate  (cytosol)

405. Malate dehydrogenase (ubiquinone 8 as acceptor)
   L-Malate + Ubiquinone-8 -> Oxaloacetate + Ubiquinol-8  (cytosol)
   Genes: mqo

406. Glycerophosphodiester phosphodiesterase (Glycerophosphoinositol), EC 3.1.4.44
   Sn-Glycero-3-phospho-1-inositol + H2O -> Glycerol 3-phosphate + H+ + Myo-Inositol  (cytosol)
   Genes: ugpQ

407. Ap5A hydrolase, EC 3.6.1.61
   P1,P5-Bis(5'-adenosyl) pentaphosphate + H2O -> ADP + ATP + 2 H+  (cytosol)
   Genes: apaH

408. NADH dehydrogenase (ubiquinone-8 )
   H+ + NADH + Ubiquinone-8 -> NAD+ + Ubiquinol-8  (cytosol)
   Genes: yieF or ndh or kefF or wrbA

409. Phenylpropanoate Dioxygenase, EC 1.14.12.19
   H+ + NADH + O2 + Phenylpropanoate -> Cis-3-(3-carboxyethyl)-3,5-cyclohexadiene-1,2-diol + NAD+  (cytosol)
   Genes: hcaC and hcaD and hcaE and hcaF

410. 2,3-dihydroxyphenylpropionate dehydrogenase, EC 1.3.1.87
   Cis-3-(3-carboxyethyl)-3,5-cyclohexadiene-1,2-diol + NAD+ -> 3-(2,3-Dihydroxyphenyl)propanoate + H+ + NADH  (cytosol)
   Genes: hcaB

411. Adentylate kinase (GTP), EC 2.7.4.10, 2.7.4.4
   AMP + GTP <-> ADP + GDP  (cytosol)
   Genes: adk

412. Biotin sulfoxide reductase
   D-biotin d-sulfoxide + H+ + NADH -> Biotin + H2O + NAD+  (cytosol)
   Genes: bisC

413. Superoxide dismutase, EC 1.15.1.1
   2 H+ + 2 Superoxide anion -> Hydrogen peroxide + O2  (periplasm)
   Genes: sodC

414. Phytase (periplasm)
   6 H2O + Myo-Inositol hexakisphosphate -> Myo-Inositol + 6 Phosphate  (periplasm)
   Genes: appA

415. Phosphonate hydrogenase (periplasm)
   H2O + Phosphonate -> Hydrogen + Phosphate  (periplasm)
   Genes: phoA

416. GTP cyclohydrolase I, EC 3.5.4.16
   GTP + H2O -> 2-Amino-4-hydroxy-6-(erythro-1,2,3-trihydroxypropyl)dihydropteridine triphosphate + Formate + H+  (cytosol)
   Genes: folE

417. Dihydroneopterin triphosphate 2'-epimerase, EC 5.1.99.7
   2-Amino-4-hydroxy-6-(erythro-1,2,3-trihydroxypropyl)dihydropteridine triphosphate <-> Dihydromonapterin-triphosphate  (cytosol)
   Genes: folX

418. FMNH2-dependent monooxygenase, EC 1.14.14.5
   Reduced FMN + Isethionic acid + O2 -> FMN + Glycolaldehyde + H2O + H+ + Sulfite  (cytosol)
   Genes: ssuD

419. 4-hydroxy-L-threonine aldolase
   4-Hydroxy-L-threonine <-> Glycolaldehyde + Glycine  (cytosol)
   Genes: ltaE

420. Phosphoribosylaminoimidazolesuccinocarboxamide synthase, EC 6.3.2.6
   5-amino-1-(5-phospho-D-ribosyl)imidazole-4-carboxylate + L-Aspartate + ATP -> (S)-2-[5-Amino-1-(5-phospho-D-ribosyl)imidazole-4-carboxamido]succinate + ADP + H+ + Phosphate  (cytosol)
   Genes: purC

421. Polyphosphate kinase
   ATP + Diphosphate -> ADP + Inorganic triphosphate  (cytosol)
   Genes: ppk

422. L-aspartate oxidase
   L-Aspartate + Ubiquinone-8 -> H+ + Iminoaspartate + Ubiquinol-8  (cytosol)
   Genes: nadB

423. L-Lactate dehydrogenase (ubiquinone), EC 1.1.2.3
   L-Lactate + Ubiquinone-8 -> Pyruvate + Ubiquinol-8  (cytosol)
   Genes: (ykgE and ykgG and ykgF) or lldD

424. FMNH2-dependent monooxygenase (ethanesulfonate)
   Ethanesulfonate + Reduced FMN + O2 -> Acetaldehyde + FMN + H2O + H+ + Sulfite  (cytosol)
   Genes: ssuD

425. FMNH2-dependent monooxygenase (butanesulfonate), EC 1.14.14.5
   Butanesulfonate + Reduced FMN + O2 -> Butanal + FMN + H2O + H+ + Sulfite  (cytosol)
   Genes: ssuD

426. Aldehyde dehydrogenase (butanal, NAD)
   Butanal + H2O + NAD+ -> Butyrate (n-C4:0) + 2 H+ + NADH  (cytosol)

427. Fe(III)hydroxamate reductase
   2 Fe(III)hydroxamate + Reduced FMN -> 2 Fe2+ + 2 Fe(III)hydoxamate, unloaded + FMN + 2 H+  (cytosol)

428. FMNH2-dependent monooxygenase (sulfoacetate)
   Reduced FMN + O2 + Sulfoacetate -> FMN + Glyoxylate + H2O + H+ + Sulfite  (cytosol)
   Genes: ssuD

429. 3-mercaptopyruvate sulfurtransferase, EC 2.8.1.2
   Hydrogen cyanide + Mercaptopyruvate -> H+ + Pyruvate + Thiocyanate  (cytosol)
   Genes: sseA

430. Lipid A:hexadecanoate transferase (n-C16:0) (extracellular membrane)
   H+ + Hexadecanoate (n-C16:0) + KDO(2)-lipid (A) -> H2O + Hepta-acylated KDO(2)-lipid (A)  (extracellular space)
   Genes: pagP

431. Enterobacterial common antigen polymerase (periplasm)
   2 Undecaprenyl-diphospho N-acetylglucosamine-N-acetylmannosaminuronate-N-acetamido-4,6-dideoxy-D-galactose -> (enterobacterial common antigen)x2 undecaprenyl-diphosphate + H+ + Undecaprenyl diphosphate  (periplasm)
   Genes: wzzE and wzyE

432. Enterobacterial common antigen polymerase (periplasm)
   (enterobacterial common antigen)x2 undecaprenyl-diphosphate + Undecaprenyl-diphospho N-acetylglucosamine-N-acetylmannosaminuronate-N-acetamido-4,6-dideoxy-D-galactose -> (enterobacterial common antigen)x3 undecaprenyl-diphosphate + H+ + Undecaprenyl diphosphate  (periplasm)
   Genes: wzzE and wzyE

433. Enterobacterial common antigen polymerase (periplasm)
   (enterobacterial common antigen)x3 undecaprenyl-diphosphate + Undecaprenyl-diphospho N-acetylglucosamine-N-acetylmannosaminuronate-N-acetamido-4,6-dideoxy-D-galactose -> (enterobacterial common antigen)x4 undecaprenyl-diphosphate + H+ + Undecaprenyl diphosphate  (periplasm)
   Genes: wzzE and wzyE

434. Enterobacterial common antigen (x4) O-antigen ligase (periplasm)
   (enterobacterial common antigen)x4 undecaprenyl-diphosphate + truncated core oligosaccharide lipid A -> H+ + (enterobacterial common antigen)x4 truncated core oligosaccharide lipid A + Undecaprenyl diphosphate  (periplasm)
   Genes: ECD_03479

435. Undecaprenyl-diphosphatase (periplasm)
   H2O + Undecaprenyl diphosphate -> H+ + Phosphate + Undecaprenyl phosphate  (periplasm)
   Genes: bacA or pgpB or ybjG

436. Truncated lipid A core kinase (periplasm)
   truncated core oligosaccharide lipid A + Undecaprenyl diphosphate -> Truncated core oligosaccharide lipid A diphosphate + Undecaprenyl phosphate  (periplasm)
   Genes: ECD_02104

437. Fe-enterobactin reduction (Fe(III)-unloading)
   FADH2 + 2 Fe-enterobactin -> 2 Enterochelin + FAD + 2 Fe2+ + 2 H+  (cytosol)

438. Enterochelin Esterase, EC 3.1.1.-
   Enterochelin + 3 H2O -> 3 2,3-dihydroxybenzoylserine + 3 H+  (cytosol)
   Genes: fes

439. 2,3-dihydroxybenzoylserine hydrolase
   2,3-dihydroxybenzoylserine + H2O -> 2,3-Dihydroxybenzoate + L-Serine  (cytosol)

440. 2,3-dihydroxybenzoate adenylate synthase, EC 2.7.7.58
   2,3-Dihydroxybenzoate + ATP + H+ -> (2,3-Dihydroxybenzoyl)adenylate + Diphosphate  (cytosol)
   Genes: entE

441. Enterochelin synthase
   3 (2,3-Dihydroxybenzoyl)adenylate + 3 L-seryl-AMP -> 6 AMP + Enterochelin + 9 H+  (cytosol)
   Genes: entD

442. (L-seryl)adenylate synthase
   ATP + H+ + L-Serine <-> Diphosphate + L-seryl-AMP  (cytosol)
   Genes: entF